Organism: Haemophilus influenzae (strain ATCC 51907 / DSM 11121 / KW20 / Rd)

Sub-pathway: glycolate from 2-phosphoglycolate
Step 1 of 1: Phosphoglycolate phosphatase, gene gph (HI_0565), UniProt P44755, EC 3.1.3.18
  2-phosphoglycolate + H2O = glycolate + phosphate [RHEA:14369]
  Cofactors: Mg(2+)
  Function: Specifically catalyzes the dephosphorylation of 2-phosphoglycolate. Is involved in the dissimilation of the intracellular 2-phosphoglycolate formed during the DNA repair of 3'-phosphoglycolate ends, a major class of DNA lesions induced by oxidative stress.
  Evidence for the pathway: by sequence model

Pathway: glycolate biosynthesis (organic acid metabolism) in Haemophilus influenzae (strain ATCC 51907 / DSM 11121 / KW20 / Rd).
